1-deoxy-D-xylulose 5-phosphate biosynthesis in Brucella ovis (strain ATCC 25840 / 63/290 / NCTC 10512)

Class: Metabolic intermediate biosynthesis

Sub-pathway: 1-deoxy-D-xylulose 5-phosphate from D-glyceraldehyde 3-phosphate and pyruvate
Step 1 of 1: 1-deoxy-D-xylulose-5-phosphate synthase, gene dxs (BOV_0443), UniProt A5VP09, EC 2.2.1.7
  D-glyceraldehyde 3-phosphate + pyruvate + H(+) = 1-deoxy-D-xylulose 5-phosphate + CO2 [RHEA:12605]
  Cofactors: Mg(2+), thiamine diphosphate
  Evidence for the pathway: by sequence model
